Regulation of CDH1 posttranslational processing and trafficking to plasma membrane

Organism: Homo sapiens
Source: Reactome R-HSA-9768727

Parent pathway: Regulation of CDH1 Expression and Function

CDH1 (also known as E-cadherin, epithelial cadherin, Cadherin-1, CADH1, or uvomorulin) is synthesized as a precursor protein of ~140 kDa (Shore and Nelson 1991). The N-terminal signal peptide (amino acid residues 1-22) is removed in the endoplasmic reticulum (ER), while the proprotein region (amino acid residues 23-154) of CDH1 is cleaved in the trans-Golgi network, resulting in a protein of ~120 kDa. While proteolytic cleavage is not necessary for CDH1 presentation at the plasma membrane, it is necessary for the establishment of homotypic interactions at adhesion junctions (Ozawa and Kemler 1990; Shore and Nelson 1991). The proprotein sequence of CDH1 is predominantly removed by FURIN, but other proprotein convertases are also involved (Posthaus et al. 1998). Like other plasma membrane proteins, CDH1 undergoes glycosylation on multiple amino acid residues. Four glycosylated asparagines in CDH1 conform with the glycosylation sequon Asn-X-Thr/Ser which is glycosylated in the endoplasmic reticulum (ER) through transfer of the preassembled, high-mannose oligosaccharide, Glu3Man9GlucNAc2 glycan, from a dolichyl-pyrophosphate carrier by the oligosaccharyltransferase (OST) complex (Ramírez et al. 2019). N-glycosylation of CDH1 on four asparagine residues, and N637 in particular, is required for proper folding and translocation of CDH1 to Golgi for further processing (Zhou et al. 2008; Zhao H. et al. 2008). In Drosophila, the glucosyltransferase Xiantuan (also known as xit, a homologue of yeast ALG8), which encodes one of the enzymes involved in the addition of the terminal glucose residues to the Glu3Man9GlucNAc2 glycan precursor, is required for the proper glycosylation and intracellular distribution of E-cadherin (Zhang et al. 2014). CDH1 also undergoes O-mannosylation in the ER, with TMTC3 as one of the implicated ER mannosyltransferases (Graham et al. 2020). CDH1 associates with beta-catenin (CTNNB1) during posttranslational processing in the ER (Chen et al. 1999). In the Golgi, CDH1 may undergo additional glycosylation catalyzed by GALNT3, which transfers O-GalNAc group to target proteins (Wang et al. 2014; Raghu et al. 2019; Shu et al. 2023). During apoptosis, ER stress was reported to lead to O-glycosylation of both CTNNB1 and the CDH1 cytosolic tail, blocking exit of CDH1 from the ER, and reducing intercellular adhesion (Zhu et al. 2001; Geng et al. 2012). Trafficking of CDH1 to the plasma membrane from Golgi is negatively regulated by RAB2A (Kajiho et al. 2016). Golgi membrane protein TMEM165 was also reported to negatively regulate CDH1 trafficking to the plasma membrane by affecting CDH1 glycosylation (Murali et al. 2020). CDH1 glycosylation was found to be altered in cancer (Yoshimura et al. 1996; Byrne et al. 2012; reviewed in Zhao Y. et al. 2008; reviewed in Bastian et al. 2021), which can have an effect on CTNNB1 signaling (Kitada et al. 2001). Cell type-specific processing of CDH1 has also been reported (Burke and Hong 2006). Trafficking of CDH1 to the cell surface can be regulated in a cell confluency-dependent manner, so that subconfluent cells present less CDH1 on their surface (Murray et al. 2004). Glycosylation of CDH1 was also reported to differ between confluent and subconfluent cells (Liwosz et al. 2006).
References, PMID: 22223758, 22375065, 18491227, 8662832, 31831667, 18384383, 24681004, 24504219, 31851597, 37046045, 11689440, 14742711, 16877438, 9827567, 11024053, 10037790, 30917321, 16682414, 1918074, 2211831, 27255086, 17979184, 33466384, 32733646

Steps in order:

1. Removal of CDH1 signal peptide
CDH1 (also known as E-cadherin, epithelial cadherin, Cadherin-1, CADH1, or uvomorulin) contains a signal peptide at the very N-terminus (Herrenknecht and Kemler 1993; Figueiredo et al. 2018) that is likely cleaved by the signal peptidase complex in the endoplasmic reticulum membrane (Liaci et al. 2021), although no direct evidence is available.
CDH1 gene mutations that disrupt the signal sequence have been reported in the hereditary diffuse gastric cancer and found to interfere with CDH1 translation and translocation to the endoplasmic reticulum (Figueiredo et al. 2018).
CDH1(1-882) [endoplasmic reticulum membrane] → CDH1(23-882) [endoplasmic reticulum membrane] + CDH1(1-22) [endoplasmic reticulum lumen]
Catalysed by: (SPC-A,SPC-C) [endoplasmic reticulum membrane], serine-type endopeptidase activity (active unit: SEC11A, SEC11C) (EC 3.4.21.-)
Where:
  (SPC-A,SPC-C) = any of SPC-A, SPC-C
  SPC-A = complex of SPCS2, SEC11A, SPCS3, SPCS1
  SPC-C = complex of SPCS2, SPCS1, SPCS3, SEC11C
References, PMID: 30068367, 8144691, 34388369
Followed by: step 2

2. CDH1 is N-glycosylated on asparagine residues in endoplasmic reticulum
CDH1 (E-cadherin) is N-glycosylated at asparagine residues N558, N570, N622, and N637 (labeled as N554, N566, N618, and N633 in 2008 publications - possibly due to erroneous reference sequence at the time) (Zhao et al. 2008; Zhou et al. 2008). Two of these four asparagine residues, N558 and N570, belong to the Cadherin 4 repeat, and two, N622 and N637, to the Cadherin 5 repeat in the extracellular region of CDH1 according to the UniProt annotation of CDH1 domains (UniProt Consortium 2025). All four glycosylated asparagines in CDH1 conform with the glycosylation sequon Asn-X-Thr/Ser which is glycosylated in the endoplasmic reticulum (ER) through transfer of the preassembled, high-mannose oligosaccharide (GlcNAc)2-(Man)9-(Glc)3, Glu3Man9GlucNAc2 glycan for short, from a dolichyl-pyrophosphate carrier by the oligosaccharyltransferase (OST) complex (Ramírez et al. 2019). Of the two OST complexes, OST-A and OST-B, the OST-A glycosylates unfolded proteins while OST-B glycosylates partially folded proteins with disulfide bonds (Ramírez et al. 2019). Since N-glycosylation of CDH1 on four asparagine residues, and N637 in particular, is required for proper folding and translocation of CDH1 to Golgi for further processing (Zhou et al. 2008), it is likely that the glycosylation step is performed by the OST-A complex. In Drosophila, it was shown that the glucosyltransferase Xiantuan (also known as xit, a homologue of yeast ALG8), which encodes one of the enzymes involved in the addition of the terminal glucose residues to the Glu3Man9GlucNAc2 glycan precursor, is required for the proper glycosylation and intracellular distribution of E-cadherin (Zhang et al. 2014).
Three glycosylated asparagine residues, N558, N622, and N637, are conserved between mouse, dog, and human (Liwosz et al. 2006: in this study, residues are numbered using mature CDH1 coordinates, after the removal of the pro-peptide which ends at the amino acid residue 154 of the nascent protein, and are therefore listed as N404, N468, and N483). Simultaneous substitution of N558 and N622, or N622 and N637, or all three N558, N622, and N637, with glutamine (Gln) residues, results in severe reduction of CDH1 protein expression (Liwosz et al. 2006). The core glycan added to target CDH1 asparagine residues is subsequently further modified in a cell density-dependent manner, which affects the molecular organization and stability of CDH1 junctions (Liwosz et al. 2006).
CDH1(23-882) [endoplasmic reticulum membrane] + 4 glycan G00008 [lumenal side of endoplasmic reticulum membrane] → Glu3Man9GlcNAc2-CDH1(23-882) [endoplasmic reticulum membrane] + 4 DOLP [lumenal side of endoplasmic reticulum membrane]
Catalysed by: OST-A [endoplasmic reticulum membrane], dolichyl-diphosphooligosaccharide-protein glycotransferase activity (active unit: STT3A) (EC 2.4.99.18)
Where:
  Glu3Man9GlcNAc2-CDH1(23-882): with N4-(N-acetylamino)glucosyl-L-asparagine at 558, N4-(N-acetylamino)glucosyl-L-asparagine at 570, N4-(N-acetylamino)glucosyl-L-asparagine at 622, N4-(N-acetylamino)glucosyl-L-asparagine at 637
  DOLP = dolichyl phosphate(2-)
  OST-A = complex of OST-A Subcomplex II, OST Subcomplex III, RPN1:TMEM258
  OST-A Subcomplex II = complex of OSTC, STT3A, OST4
  OST Subcomplex III = complex of DDOST, Dad1, RPN2
  RPN1:TMEM258 = complex of TMEM258, RPN1
References, PMID: 16682414, 39552041, 18491227, 31831667, 17979184, 24681004
Followed by: step 3, step 10

3. MOGS removes terminal glucose from Glu3Man9GlcNAc2-CDH1
In a highly evolutionarily conserved process, after a core Glu3Man9GlcNAc2 glycan has been added to the target asparagine residues in the nascent polypeptide chain, the first glucose residue, attached via an alpha-1,2 linkage to the glycan's middle glucose residue, is rapidly removed by MOGS (also known as Glucosidase I), a monomeric enzyme that resides in the endoplasmic reticulum membrane (reviewed in Helenius and Aebi 2004). The removal of the first glucose residue prevents further association of the nascent peptide with the OST complex and enables further processing (reviewed in Helenius and Aebi 2004). While this processing step has not been specifically studied for CDH1 (E-Cadherin), and while the product of this step is probably present too briefly to be detected by mass spectrometry, the product of the subsequent processing step, catalyzed by Glucosidase II complex, for which Glu2Man9GlcNAc2 serves as a substrate, is detectable (Guo et al. 2017).
Glu3Man9GlcNAc2-CDH1(23-882) [endoplasmic reticulum membrane] + 4 H2O [endoplasmic reticulum lumen] → Glu2Man9GlcNAc2-CDH1(23-882) [endoplasmic reticulum membrane] + 4 beta-D-glucose [endoplasmic reticulum lumen]
Catalysed by: MOGS [endoplasmic reticulum membrane], Glc3Man9GlcNAc2 oligosaccharide glucosidase activity (EC 3.2.1.106)
Where:
  Glu2Man9GlcNAc2-CDH1(23-882): with N4-(N-acetylamino)glucosyl-L-asparagine at 558, N4-(N-acetylamino)glucosyl-L-asparagine at 570, N4-(N-acetylamino)glucosyl-L-asparagine at 622, N4-(N-acetylamino)glucosyl-L-asparagine at 637
References, PMID: 28763000, 15189166
Followed by: step 4

4. Glucosidase II removes glucose residue from Glu2Man9GlucNAc2-CDH1
After MOGS (Glucosidase I) removes the first glucose residue from the core glycan, the remaining two glucose residues are removed in a two-step process catalyzed by the Glucosidase II complex, which consists of the catalytic subunit GANAB (Glucosidase II subunit alpha) and the Glucosidase II subunit beta PRKCSH (reviewed in Helenius and Aebi 2004). After the middle glucose residue is removed by Glucosidase II, the monoglucosylated (Glu1Man9GlcNAc2) glycoprotein binds to chaperones calnexin and/or calreticulin (reviewed in Helenius and Aebi 2004). While the processing of CDH1 by Glucosidase II has not been specifically studied, the product expected to be generated by Glucosidase II in the first processing step is detectable by mass spectroscopy (Guo et al. 2017).
4 H2O [endoplasmic reticulum lumen] + Glu2Man9GlcNAc2-CDH1(23-882) [endoplasmic reticulum membrane] → Glu1Man9GlcNAc2-CDH1(23-882) [endoplasmic reticulum membrane] + 4 beta-D-glucose [endoplasmic reticulum lumen]
Catalysed by: glucosidase II [endoplasmic reticulum lumen], glucan 1,3-alpha-glucosidase activity (EC 3.2.1.84)
Where:
  Glu1Man9GlcNAc2-CDH1(23-882): with N4-(N-acetylamino)glucosyl-L-asparagine at 558, N4-(N-acetylamino)glucosyl-L-asparagine at 570, N4-(N-acetylamino)glucosyl-L-asparagine at 622, N4-(N-acetylamino)glucosyl-L-asparagine at 637
  glucosidase II = complex of PRKCSH, GANAB
References, PMID: 28763000, 15189166
Followed by: step 5, step 7, step 6

5. CANX binds Glu1Man9GlcNAc2-CDH1
After Glucosidase II complex-mediated removal of the second glucose residue, the Glu1Man9GlcNAc2-proteoglycans enter the so-called calnexin/calreticulin cycle, binding to chaperones CANX (calnexin) (membrane-bound glycoproteins) or CALR (calreticulin) (soluble glycoproteins), which ensure proper folding of nascent glycoproteins (reviewed in Helenius and Aebi 2004). CDH1 binds to CANX, and the binding is increased for recombinant mutant CDH1 proteins that are unable to be properly glycosylated and are, thus, likely misfolded (Zhou et al. 2008). CALR positively affects presentation of CDH1 on the plasma membrane, with CALR knockdown leading to decreased plasma membrane levels of CDH1 and accumulation of CDH1 in cis Golgi (Iwahashi et al. 2019). No binding between CDH1 and calreticulin has been tested (Iwahashi et al. 2019) and the effect of CALR on CDH1 plasma membrane presentation may be indirect.
CANX + Glu1Man9GlcNAc2-CDH1(23-882) → CANX:Glu1Man9GlcNAc2-CDH1
Location: endoplasmic reticulum membrane
Where:
  CANX:Glu1Man9GlcNAc2-CDH1 = complex of CANX, Glu1Man9GlcNAc2-CDH1(23-882)
References, PMID: 18491227, 15189166, 30551188
Followed by: step 6

6. Glucosidase II removes glucose residue from Glu1Man9GlucNAc2-CDH1
After MOGS (Glucosidase I) removes the first glucose residue from the core glycan, the remaining two glucose residues are removed in a two-step process catalyzed by the Glucosidase II complex, which consists of the catalytic subunit GANAB (Glucosidase II subunit alpha) and the Glucosidase II subunit beta PRKCSH (reviewed in Helenius and Aebi 2004). After the middle glucose residue is removed by Glucosidase II, the monoglucosylated (Glu1Man9GlcNAc2) glycoprotein binds to chaperones calnexin (CANX) and/or calreticulin (CALR), and is released from the chaperones after the removal of the innermost glucose residue by Glucosidase II, which generates a Man9GlcNAc2 glycan (reviewed in Helenius and Aebi 2004). While the processing of CDH1 by Glucosidase II has not been specifically studied, both products expected to be generated by Glucosidase II, Glu1Man9GlcNAc2-CDH1 and Man9GlcNAc2-CDH1, are detectable by mass spectroscopy (Guo et al. 2017). CDH1 was also shown to bind to CANX, and the binding is increased for recombinant CDH1 mutants that cannot undergo wild type glycosylation, thus likely being misfolded (Zhou et al. 2008).
4 H2O [endoplasmic reticulum lumen] + CANX:Glu1Man9GlcNAc2-CDH1 [endoplasmic reticulum membrane] → CANX [endoplasmic reticulum membrane] + Man9GlcNAc2-CDH1(23-882) [endoplasmic reticulum membrane] + 4 beta-D-glucose [endoplasmic reticulum lumen]
Catalysed by: glucosidase II [endoplasmic reticulum lumen], glucan 1,3-alpha-glucosidase activity (EC 3.2.1.84)
Where:
  Man9GlcNAc2-CDH1(23-882): with N4-(N-acetylamino)glucosyl-L-asparagine at 558, N4-(N-acetylamino)glucosyl-L-asparagine at 570, N4-(N-acetylamino)glucosyl-L-asparagine at 622, N4-(N-acetylamino)glucosyl-L-asparagine at 637
References, PMID: 28763000, 18491227, 15189166
Followed by: step 7

7. CDH1 is O-manosylated
CDH1 (also known as E-cadherin, epithelial cadherin, Cadherin-1, CADH1, or uvomorulin) undergoes evolutionarily conserved O-mannosylation on multiple serine and threonine residues in its ectodomains (cadherin domains) 2 to 5 in the endoplasmic reticulum (Lommel et al. 2013; Vester-Christensen et al. 2013; Carvalho et al. 2016; Larsen et al. 2017; Graham et al. 2020). O-mannosylation of CDH1, the major cell-adhesion molecule in mouse blastomeres, was first reported to be crucial for cadherin-based cell adhesion during early mouse embryonic development (Lommel et al. 2013). Mouse embryos knockout for either POMT1 or POMT2, two endoplasmic reticulum O-mannosyltransferases that function as the POMT1:POMT2 complex, are O-mannosylation-deficient and die early during development (Lommel et al. 2013). Pomt1 knockout embryos do form blastocysts but die immediately upon implantation, while Pomt2 knockout embryos fail to progress from the morula to the blastocyst stage (Lommel et al. 2013). This difference is possibly due to a higher level of maternal Pomt1 mRNA than maternal Pomt2 mRNA in mouse eggs, which results in a temporary compensation of the Pomt1 gene loss (Lommel et la. 2013). Inhibition of O-mannosylation negatively affects cell-cell aggregation in the canine MDCK kidney-derived cell line, where mannosylation of both E-cadherin and K-cadherin is affected (Lommel et al. 2013). O-linked mannose residues on CDH1 are not elongated further (Lommel et al. 2013; Vester-Christensen et al. 2013; Larsen et al. 2017). Cadherins, including CDH1, as well as related protocadherins, were found to be one of the major carriers of O-Man glycans, with 37 cadherins/protocadherins identified as O-Man glycans in the human breast cancer cell line MDA-MB-231 (Vester-Christensen et al. 2013). While the consensus sequence of the O-mannosylated serine/threonine residues has not been established, mass spectrometry has identified evolutionarily conserved CDH1 O-mannosylated residues at S280, T285, T358, T470, T472, T509, T576, T578, and T580 that are shared with at least one of the other related Cadherin type I subfamily members (Vester-Christensen et al. 2013: in this paper, the amino acid residues are counted using the first amino acid in the mature CDH1 as the start coordinate, which represents amino acid 155 in the nascent protein, so that the aforementioned residues correspond to residues S126, T131, T204, T316, T318, T355, T422, T424, and T426 in the paper, respectively). O-mannosylation of CDH1 is significantly reduced in gastric carcinoma compared with the adjacent normal gastric mucosa (Carvalho et al. 2016). Reduced CDH1 expression and mislocalization in the human gastric cancer cell line Kato III is associated with reduced mRNA and protein levels of POMT1 (Carvalho et al. 2016). POMT2 knockdown in human gastric carcinoma cells reduces CDH1 stability at the plasma membrane, localization to cell-cell borders, and the association with CTNND1 (also known as p120 catenin or delta catenin) (Carvalho et al. 2016). CDH1 can still undergo O-mannosylation in the absence of POMT1 and POMT2 (Larsen et al. 2017), and another endoplasmic reticulum O-mannosyltransferase, TMTC3, was reported to contribute to CDH1 O-mannosylation (Graham et al. 2020).
9 DOLP-Man [lumenal side of endoplasmic reticulum membrane] + Man9GlcNAc2-CDH1(23-882) [endoplasmic reticulum membrane] → 9 DOLP [lumenal side of endoplasmic reticulum membrane] + 9 H+ [endoplasmic reticulum lumen] + Man,Man9GlucNAc2-CDH1(23-882) [endoplasmic reticulum membrane]
Catalysed by: (POMT1:POMT2, TMTC3) [endoplasmic reticulum membrane], dolichyl-phosphate-mannose-protein mannosyltransferase activity (active unit: POMT1, POMT2, TMTC3) (EC 2.4.1.109)
Where:
  DOLP-Man = dolichyl beta-D-mannosyl phosphate(1-)
  Man,Man9GlucNAc2-CDH1(23-882): with N4-(N-acetylamino)glucosyl-L-asparagine at 558, N4-(N-acetylamino)glucosyl-L-asparagine at 570, N4-(N-acetylamino)glucosyl-L-asparagine at 622, N4-(N-acetylamino)glucosyl-L-asparagine at 637, O-mannosyl-L-serine at 280, O-mannosyl-L-threonine at 285, O-mannosyl-L-threonine at 358, O-mannosyl-L-threonine at 470, O-mannosyl-L-threonine at 472, O-mannosyl-L-threonine at 509, O-mannosyl-L-threonine at 576, O-mannosyl-L-threonine at 578, O-mannosyl-L-threonine at 580
  (POMT1:POMT2, TMTC3) = any of POMT1:POMT2
  POMT1:POMT2 = complex of POMT1, POMT2
References, PMID: 31851597, 24101494, 27533452, 24297939, 28512129
Followed by: step 8, step 9

8. Cytosolic tail of CDH1 is phosphorylated
During processing in the endoplasmic reticulum (ER), the cytosolic tail of CDH1 (E-cadherin) undergoes phosphorylation on conserved serine residues (McEwen et al. 2014). The most likely kinase responsible for CDH1 cytoplasmic tail phosphorylation is Casein Kinase II (also known as CK2), as the cytosolic tail of CDH1 contains several evolutionarily conserved CK2 consensus target sites (S840, S853, and S855 in mouse, corresponding to S838, S851, and S853, respectively, in human CDH1), and as CK2 was shown to phosphorylate both mouse (Lickert et al. 2000) and human CDH1 (Serres et al. 2000; Catimel et al. 2006) in vitro as well as in vivo. Casein Kinase I (also known as CK1) was shown to phosphorylate CDH1 in vitro (Catimel et al. 2006). GSK3B (GSK3-beta) consensus target sites are also present in the cytosolic tail of CDH1 (Lickert et al. 2000; Huber and Weis 2001; McEwen et al. 2014) and were shown to undergo GSK3B-mediated phosphorylation, which is dependent on prior phosphorylation of CK2-target residues (Lickert et al. 2000). Phosphorylation of the cytosolic tail of CDH1 increases its affinity for CTNNB1 (Lickert et al. 2000; McEwen et al. 2014), promotes presentation of CDH1 on the plasma membrane (Serres et al. 2000; McEwen et al. 2014) and cell adhesion (Lickert et al. 2000; Serres et al. 2000); McEwen et al. 2014), and was also proposed to sequester CDH1 from the degradation machinery during its posttranslational processing (Huber and Weis 2001; McEwen et al. 2014). Phosphorylated serine residues in the cytosolic tail of CDH1 that are critical for CTNNB1 binding were reported to be S840, S846 and S847 in McEwen et al. 2014 (they correspond to S842, S848, and S848, respectively in mouse Cdh1), which differ from CK2 consensus sites. Further studies are needed to identify other kinases involved in phosphorylation of the CDH1 cytosolic tail.
3 ATP [cytosol] + Man,Man9GlucNAc2-CDH1(23-882) [endoplasmic reticulum membrane] → 3 ADP [cytosol] + Man,Man9GlucNAc2,p-3S-CDH1(23-882) [endoplasmic reticulum membrane]
Catalysed by: (CK2) [cytosol], protein serine/threonine kinase activity (EC 2.7.11.-)
Where:
  Man,Man9GlucNAc2,p-3S-CDH1(23-882): with N4-(N-acetylamino)glucosyl-L-asparagine at 558, N4-(N-acetylamino)glucosyl-L-asparagine at 570, N4-(N-acetylamino)glucosyl-L-asparagine at 622, N4-(N-acetylamino)glucosyl-L-asparagine at 637, O-mannosyl-L-serine at 280, O-mannosyl-L-threonine at 285, O-mannosyl-L-threonine at 358, O-mannosyl-L-threonine at 470, O-mannosyl-L-threonine at 472, O-mannosyl-L-threonine at 509, O-mannosyl-L-threonine at 576, O-mannosyl-L-threonine at 578, O-mannosyl-L-threonine at 580, O-phospho-L-serine at 838, O-phospho-L-serine at 851, O-phospho-L-serine at 853
  (CK2) = any of CK2 (A1:B), CK2 (A2:B), CK2 (A1:A2:B), CK2 (A3:B), CK2 (A1:A3:B), CK2 (A2:A3:B)
  CK2 (A1:B) = complex of CSNK2A1 dimer, CSNK2B dimer
  CSNK2A1 dimer = complex of 2 CSNK2A1
  CSNK2B dimer = complex of 2 CSNK2B
  CK2 (A2:B) = complex of CSNK2A2 dimer, CSNK2B dimer
  CSNK2A2 dimer = complex of 2 CSNK2A2
  CK2 (A1:A2:B) = complex of CSNK2B dimer, CSNK2A1:CSNK2A2
  CSNK2A1:CSNK2A2 = complex of CSNK2A2, CSNK2A1
  CK2 (A3:B) = complex of CSNK2B dimer, CSNK2A3 dimer
  CSNK2A3 dimer = complex of 2 CSNK2A3
  CK2 (A1:A3:B) = complex of CSNK2A1:CSNK2A3 dimer, CSNK2B dimer
  CSNK2A1:CSNK2A3 dimer = complex of CSNK2A3, CSNK2A1
  CK2 (A2:A3:B) = complex of CSNK2A2:CSNK2A3 dimer, CSNK2B dimer
  CSNK2A2:CSNK2A3 dimer = complex of CSNK2A2, CSNK2A3
References, PMID: 10837139, 24966173, 16945320, 11348595, 10671552
Followed by: step 9

9. CTNNB1, JUP bind CDH1
CTNNB1 (beta-catenin) was shown to associate with the cytoplasmic tail of CDH1 (E-cadherin) during CDH1 processing in the endoplasmic reticulum (ER) in both canine MDCK cell line (Chen et al. 1999; Miranda et al. 2003) and human cell lines (Curtis et al. 2008). Based on the study of canine CDH1 mutants containing internal deletions in the cytoplasmic tail, the ability of CDH1 to localize to the basolateral plasma membrane correlates with its ability to bind to CTNNB1 (Chen et al. 1999). The study using recombinant human CDH1 overexpressed in human cell lines showed that, besides CTNNB1, CTNNA1 (alpha-catenin) and CTNND1 (delta-catenin) also associate with the pro-CDH1 during its transition through the ER and Golgi (Curtis et al. 2008). Using recombinant human CDH1 expressed in canine MDCK cells, however, it was shown that the association between CDH1 and CTNND1, unlike the association between CDH1 and CTNNB1, occurs at the plasma membrane and not during trafficking of CDH1 through the ER (Miranda et al. 2003). Phosphorylation of the cytosolic tail of CDH1, likely by the Casein Kinase II (CK2) complex, increases the binding of CTNNB1 to CDH1 (Lickert et al. 2000).
JUP (commonly known as Plakoglobin or gamma-catenin) was first reported to associate with CDH1 in the mouse NIH3T3 cell line (Ozawa et al. 1989), and then in the canine MDCK cell line (Reynolds et al. 1994). In human cancer cell line A431, it was shown that binding of JUP to CDH1 is mutually exclusive with CTNNB1 binding to CDH1 (Butz and Kemler 1994; Chitaev and Troyanovsky 1998). While the role of JUP in CDH1 posttranslational processing has not been studied, it was found, in a study using human breast cancer cell lines, that O-glycosylation of the cytosolic tail of CDH1 in apoptosis, which prevents its trafficking to the plasma membrane, does not interfere with its binding to JUP (Zhu et al. 2001), suggesting that JUP associates with CDH1 at a similar point as CTNNB1. Different cell types show different ratios of CDH1:CTNNB1 and CDH1:JUP complexes (Butz and Kemler 1994).
The cytosolic tail of CDH1 has a higher affinity for CTNNB1 than JUP (Aberle et al. 1994).
CTNNB1,JUP [cytosol] + 2 Man,Man9GlucNAc2,p-3S-CDH1(23-882) [endoplasmic reticulum membrane] → Man,Man9GlucNAc2,p-3S-CDH1(23-882):CTNNB1,JUP [endoplasmic reticulum membrane]
Where:
  CTNNB1,JUP = any of CTNNB1, JUP
  Man,Man9GlucNAc2,p-3S-CDH1(23-882):CTNNB1,JUP = any of Man,Man9GlucNAc2,p-3S-CDH1(23-882):CTNNB1, Man,Man9GlucNAc2,p-3S-CDH1(23-882):JUP
  Man,Man9GlucNAc2,p-3S-CDH1(23-882):CTNNB1 = complex of CTNNB1, Man,Man9GlucNAc2,p-3S-CDH1(23-882)
  Man,Man9GlucNAc2,p-3S-CDH1(23-882):JUP = complex of Man,Man9GlucNAc2,p-3S-CDH1(23-882), JUP
References, PMID: 9700170, 10037790, 18937087, 7526156, 2788574, 7982500, 7706414, 12923199, 11689440, 10671552
Followed by: step 10

10. CDH1 translocates from ER to Golgi
Upon processing in the endoplasmic reticulum (ER), pro-CDH1, bound to beta-catenin (CTNNB1), translocates to the Golgi apparatus for further processing. Recombinant CDH1 mutants that do not undergo proper N-glycosylation on asparagine residues in the ER do not translocate to Golgi, but are retained in the ER (Zhou et al. 2008). Similarly, canine CDH1 mutants that cannot bind to CTNNB1 (beta-catenin) are mainly retained in the ER and not detectable in Golgi (Chen et al. 1999). RHO GTPase activator protein (GAP) ARHGAP32 (also known as RICS) forms a complex with CTNNB1-bound CDH1 (Okabe et al. 2003) and facilitates transport of the CDH1:CTNNB1 complex from the ER to Golgi (Nakamura et al. 2008).
JUP (commonly known as Plakoglobin or gamma-catenin) was first reported to associate with CDH1 in the mouse NIH3T3 cell line (Ozawa et al. 1989), and then in the canine MDCK cell line (Reynolds et al. 1994). In human cancer cell line A431, it was shown that binding of JUP to CDH1 is mutually exclusive with CTNNB1 binding to CDH1 (Butz and Kemler 1994; Chitaev and Troyanovsky 1998). While the role of JUP in CDH1 posttranslational processing has not been studied, it was found, in a study using human breast cancer cell lines, that O-glycosylation of the cytosolic tail of CDH1 in apoptosis, which prevents its trafficking to the plasma membrane, does not interfere with its binding to JUP (Zhu et al. 2001), suggesting that JUP associates with CDH1 at a similar point as CTNNB1, so that the CDH1:JUP complex would traffic from the ER to Golgi. Different cell types show different ratios of CDH1:CTNNB1 and CDH1:JUP complexes (Butz and Kemler 1994).
Man,Man9GlucNAc2,p-3S-CDH1(23-882):CTNNB1,JUP [endoplasmic reticulum membrane] → Man,Man9GlucNAc2,p-3S-CDH1(23-882):CTNNB1,JUP [Golgi membrane]
Activators (+): ARHGAP32 [cytosol] (active unit: ARHGAP32)
References, PMID: 10037790, 9700170, 18491227, 18451111, 12531901, 7526156, 2788574, 7982500, 11689440
Followed by: step 11

11. CDH1 is proteolytically cleaved in Golgi
Correct proteolytic cleavage of the proprotein of CDH1 (E-cadherin) is required for its adhesive function but not for association with alpha-, gamma-, and beta-catenins, nor for the presentation at the plasma membrane (Ozawa and Kemler 1990). The proprotein cleavage site sequence in CDH1, the RQKR (Arg-Gln-Lys-Arg) motif after which the cleavage occurs, is evolutionarily conserved (Ozawa and Kemler 1990), and corresponds to the FURIN consensus cleavage site (Posthaus et al. 1998). In insect cells expressing recombinant mouse CDH1 in which proprotein is not efficiently removed, co-expression of recombinant human FURIN enables proprotein cleavage (Pothouse et al. 1998). In human breast cancer cell line MCF7, FURIN inhibitors prevent proprotein removal from CDH1 (Geng et al. 2012). In the human colon carcinoma cell line Lo-Vo, which is FURIN-deficient, CDH1 proprotein is properly removed, suggesting that other Golgi proprotein convertases contribute to CDH1 processing (Posthaus et al. 1998). In human HepG2 cell line, siRNA-mediated knockdown of FURIN or PCSK7 (PC7) or the use of FURIN inhibitors all decrease CDH1 proprotein cleavage (Bessonnard et al. 2015). PCSK6 (PACE4) is able to partially compensate CDH1 proprotein cleavage in mouse embryonic cells in which Furin and Pcsk7 genes have been knocked out (Bessonnard et al. 2015). Both recombinant mouse PC7 (PCSK7) and recombinant mouse FURIN were shown to localize to the trans-Golgi network (TGN) in human cell lines and cleave the proprotein of recombinant mouse CDH1 (Ginefra et al. 2018).
JUP (commonly known as Plakoglobin or gamma-catenin) was first reported to associate with CDH1 in the mouse NIH3T3 cell line (Ozawa et al. 1989), and then in the canine MDCK cell line (Reynolds et al. 1994). In human cancer cell line A431, it was shown that binding of JUP to CDH1 is mutually exclusive with CTNNB1 binding to CDH1 (Butz and Kemler 1994; Chitaev and Troyanovsky 1998). While the role of JUP in CDH1 posttranslational processing has not been studied, it was found, in a study using human breast cancer cell lines, that O-glycosylation of the cytosolic tail of CDH1 in apoptosis, which prevents its trafficking to the plasma membrane, does not interfere with its binding to JUP (Zhu et al. 2001), suggesting that JUP associates with CDH1 at a similar point as CTNNB1, so that CDH1 bound to JUP would undergo proteolytic processing in the Golgi. Different cell types show different ratios of CDH1:CTNNB1 and CDH1:JUP complexes (Butz and Kemler 1994).
2 H2O [Golgi lumen] + Man,Man9GlucNAc2,p-3S-CDH1(23-882):CTNNB1,JUP [Golgi membrane] → Man,Man9GlucNAc2,p-3S-CDH1:CTNNB1,JUP [Golgi membrane] + 2 Pro-CDH1 [Golgi lumen]
Catalysed by: FURIN, PCSK7,(PCSK6) [Golgi membrane], serine-type endopeptidase activity (EC 3.4.21.-)
Where:
  Man,Man9GlucNAc2,p-3S-CDH1:CTNNB1,JUP = any of Man,Man9GlucNAc2,p-3S-CDH1:CTNNB1, Man,Man9GlucNAc2,p-3S-CDH1:JUP
  Man,Man9GlucNAc2,p-3S-CDH1:CTNNB1 = complex of CTNNB1, Man,Man9GlucNAc2,p-3S-CDH1
  Man,Man9GlucNAc2,p-3S-CDH1: with N4-(N-acetylamino)glucosyl-L-asparagine at 558, N4-(N-acetylamino)glucosyl-L-asparagine at 570, N4-(N-acetylamino)glucosyl-L-asparagine at 622, N4-(N-acetylamino)glucosyl-L-asparagine at 637, O-mannosyl-L-serine at 280, O-mannosyl-L-threonine at 285, O-mannosyl-L-threonine at 358, O-mannosyl-L-threonine at 470, O-mannosyl-L-threonine at 472, O-mannosyl-L-threonine at 509, O-mannosyl-L-threonine at 576, O-mannosyl-L-threonine at 578, O-mannosyl-L-threonine at 580, O-phospho-L-serine at 838, O-phospho-L-serine at 851, O-phospho-L-serine at 853
  Man,Man9GlucNAc2,p-3S-CDH1:JUP = complex of Man,Man9GlucNAc2,p-3S-CDH1, JUP
  FURIN, PCSK7,(PCSK6) = any of Furin, PCSK7, PCSK6
References, PMID: 9700170, 22375065, 2211831, 29466742, 26416966, 7526156, 2788574, 7982500, 11689440, 9827567
Followed by: step 14, step 13, step 12

12. CDH1 binds to PIP5K1C
PIP5K1C (also known as PIPKIgamma or Phosphatidylinositol 4-phosphate 5-kinase type-1 gamma), an enzyme initially implicated in the regulation of focal adhesions (Ling et al. 2002), was shown to be involved in trafficking of CDH1 (E-cadherin) to the plasma membrane and regulation of adherens junctions (Ling et al. 2007). Endogenous human PIP5K1C and CDH1 were shown to bind and co-localize in human breast carcinoma cell lines (Ling et al. 2007). Experiments with recombinant mouse PIP5K1C and recombinant human CDH1 have shown that PIP5K1C binds to the C-terminus of CDH1 (Ling et al. 2007). O-glycosylation of the C-terminus of CDH1 during apoptosis prevents PIP5K1C binding (Geng et al. 2012). Binding of CDH1 to catenins does not affect PIP5K1C binding (Ling et al. 2007).
PIP5K1C [cytosol] + Man,Man9GlucNAc2,p-3S-CDH1:CTNNB1,JUP [Golgi membrane] → Man,Man9GlucNAc2,p-3S-CDH1:CTNNB1,JUP:PIP5K1C [Golgi membrane]
Where:
  Man,Man9GlucNAc2,p-3S-CDH1:CTNNB1,JUP:PIP5K1C = complex of PIP5K1C, Man,Man9GlucNAc2,p-3S-CDH1:CTNNB1,JUP
References, PMID: 17261850, 22375065, 12422220
Followed by: step 14

13. CDH1:CTNNB1,JUP complex binds to ANK3
ANK3 (Ankyrin-G), a scaffold protein that links membrane proteins to the spectrin-based cytoskeleton, binds to the complex of CDH1 (E-cadherin) and CTNNB1 (beta-catenin) through the interaction between the cytosolic tail of CDH1 and ankyrin repeats of ANK3 (Kizhatil et al. 2007: endogenous proteins in human bronchoepithelial cells and early mouse embryos and recombinant human CDH1, rat ANK3 and CTNNB1 of unspecified origin; Kong et al. 2023: study performed in canine MDCK cell line). It is assumed that ANK3 can similarly bind to the complex of CDH1 and JUP (plakoglobin). A recombinant human CDH1 deficient in ANK3 binding exhibits defective accumulation at the lateral plasma membrane when expressed in MDCK cells (Jenkins et al. 2013; Kong et al. 2023). ANK3 and beta-2-spectrin were shown to be required for accumulation of CDH1 at the lateral membrane in both human bronchial epithelial (HBE) cells, human HEK293 cells, and early mouse embryos (Kizhatil et al. 2007). Recombinant human CDH1 deficient for ANK3 binding is retained in Golgi when expressed in HBE cells (Kizhatil et al. 2007). ANK3 likely couples CDH1 to spectrin, which then facilitates transport of CDH1 to the plasma membrane via microtubule-dependent post-Golgi carriers (Kizhatil et al. 2007).
Man,Man9GlucNAc2,p-3S-CDH1:CTNNB1,JUP [Golgi membrane] + ANK3 [cytosol] → Man,Man9GlucNAc2,p-3S-CDH1:CTNNB1,JUP:CTNNA1:ANK3 [Golgi membrane]
Where:
  Man,Man9GlucNAc2,p-3S-CDH1:CTNNB1,JUP:CTNNA1:ANK3 = complex of Man,Man9GlucNAc2,p-3S-CDH1:CTNNB1,JUP, ANK3
References, PMID: 37891324, 23530049, 17620337
Followed by: step 14

14. CDH1 translocates to the plasma membrane
CDH1 (E-cadherin) is targeted to the basolateral plasma membrane after processing in Golgi (Miranda et al. 2003). While CTNNB1 translocates to the basolateral membrane as a part of the complex with CDH1, CTNNB1 per se is not sufficient for targeting of CDH1 to the basolateral membrane, as demonstrated in experiments in which human CDH1 was expressed in canine MDCK cell line (Miranda et al. 2003). A dileucine sorting motif located in the juxtamembrane region of CDH1 is needed for its basolateral membrane localization, and in the absence of it the complex of CDH1 and CTNNB1 gets targeted to the apical membrane (Miranda et al. 2003). RAB2A was reported to negatively regulate trafficking on CDH1 from Golgi to the plasma membrane (Kajiho et al. 2016). A Golgi membrane protein TMEM165 was reported to negatively affect trafficking of CDH1 from Golgi to plasma membrane by altering the CDH1 glycosylation pattern (Murali et al. 2020).
JUP (commonly known as Plakoglobin or gamma-catenin) was first reported to associate with CDH1 in the mouse NIH3T3 cell line (Ozawa et al. 1989), and then in the canine MDCK cell line (Reynolds et al. 1994). In human cancer cell line A431, it was shown that binding of JUP to CDH1 is mutually exclusive with CTNNB1 binding to CDH1 (Butz and Kemler 1994; Chitaev and Troyanovsky 1998). While the role of JUP in CDH1 posttranslational processing has not been studied, it was found, in a study using human breast cancer cell lines, that O-glycosylation of the cytosolic tail of CDH1 in apoptosis, which prevents its trafficking to the plasma membrane, does not interfere with its binding to JUP (Zhu et al. 2001), suggesting that JUP associates with CDH1 at a similar point as CTNNB1, so that the CDH1:JUP complex would traffick from Golgi to the plasma membrane. Different cell types show different ratios of CDH1:CTNNB1 and CDH1:JUP complexes (Butz and Kemler 1994).
Recombinant human CDH1 deficient for ANK3 binding is retained in Golgi when expressed in HBE cells (Kizhatil et al. 2007). ANK3 likely couples CDH1 to spectrin, which then facilitates transport of CDH1 to the plasma membrane via microtubule-dependent post-Golgi carriers (Kizhatil et al. 2007).
Binding to PIP5K1C (commonly known as PIPKIgamma, or Phosphatidylinositol 4-phosphate 5-kinase type-1 gamma) positively regulates trafficking of CDH1 from Golgi to the basolateral membrane (Ling et al. 2007). PIP5K1C catalytic activity is needed for facilitation of CDH1 trafficking (Ling et al. 2007; Xiong et al. 2012). PIP5K1C is thought to first promote trafficking of CDH1 to recycling endosomes, which serve as a putative intermediary destination for proteins whose final destination is the basolateral plasma membrane (Ling et al. 2007). As O-glycosylation of the cytosolic tail of CDH1 during apoptosis both interferes with trafficking of CDH1 from ER to Golgi and prevents binding of PIP5K1C to CDH1, it is possible that PIPK1C associates with CDH1 while it is still undergoing processing in the ER (Geng et al. 2012). Different splicing isoforms of PIP5K1C may differ in their affinity for CDH1 and specificity for different trafficking routes and the canonical isoform of 661 amino acids in mouse and 668 amino acids in humans is the best characterized in the above described process (Ling et al. 2007). PIP5K1C was reported to act by linking clathrin adaptor protein (AP) complexes to CDH1, but details of this mechanism require further elucidation (Ling et al. 2007). PIP5K1C was reported to link CDH1 to the exocyst complex, which is involved in targeting of CDH1 to the basolateral plasma membrane (Xiong et al. 2012). PIP5K1C splicing isoform of 707 amino acids was reported to, instead of promoting trafficking of CDH1 to the plasma membrane, promote lysosomal degradation of CDH1 in response to SRC kinase activation (Schill et al. 2014).
Man,Man9GlucNAc2,p-3S-CDH1:CTNNB1,JUP [Golgi membrane] → Man,Man9GlucNAc2,p-3S-CDH1:CTNNB1,JUP [plasma membrane]
Activators (+): Man,Man9GlucNAc2,p-3S-CDH1:CTNNB1,JUP:PIP5K1C [Golgi membrane] | Man,Man9GlucNAc2,p-3S-CDH1:CTNNB1,JUP:CTNNA1:ANK3 [Golgi membrane] (active unit: ANK3)
References, PMID: 22375065, 24610942, 7526156, 22049025, 11689440, 17620337, 9700170, 17261850, 2788574, 27255086, 7982500, 12923199, 32733646
Leads on, in another pathway, to: CDH1:CTNNB1 complex binds CTNNA1 (in Regulation of CDH1 Function); MDM2 binds CDH1 (in Degradation of CDH1)

Participating genes (32): ANK3, ARHGAP32, CANX, CDH1, CSNK2A1, CSNK2A2, CSNK2A3, CSNK2B, CTNNB1, DAD1, DDOST, FURIN, GANAB, JUP, MOGS, OST4, OSTC, PCSK6, PCSK7, PIP5K1C, POMT1, POMT2, PRKCSH, RPN1, RPN2, SEC11A, SEC11C, SPCS1, SPCS2, SPCS3, STT3A, TMEM258